secalciferol + 2 reduced [adrenodoxin] + O2 + 2 H(+) = 25-hydroxy-24-oxocalciol + 2 oxidized [adrenodoxin] + 2 H2O
Rhea reaction RHEA:49196

Left side:
- secalciferol [(24R)-24,25-dihydroxycalciol]: CHEBI:28818; formula C27H44O3, charge 0; SMILES C=C1CC[C@H](O)C/C1=C/C=C1\CCC[C@]2(C)[C@@H]([C@H](C)CC[C@@H](O)C(C)(C)O)CC[C@@H]12
- O2 [dioxygen]: CHEBI:15379; formula O2, charge 0; SMILES O=O
- 2 x reduced [adrenodoxin]: GENERIC:9998; reactive part [2Fe-2S](1+) (CHEBI:33738)
- 2 x H(+) [hydron]: CHEBI:15378; formula H, charge 1; SMILES [H+]
Right side:
- 25-hydroxy-24-oxocalciol: CHEBI:47805; formula C27H42O3, charge 0; SMILES C=C1CC[C@H](O)C/C1=C/C=C1\CCC[C@]2(C)[C@@H]([C@H](C)CCC(=O)C(C)(C)O)CC[C@@H]12
- 2 x oxidized [adrenodoxin]: GENERIC:9999; reactive part [2Fe-2S](2+) (CHEBI:33737)
- 2 x H2O [water]: CHEBI:15377; formula H2O, charge 0; SMILES O
Reaction SMILES (left to right): [H][C@@]12CC[C@]([H])([C@H](C)CC[C@@H](O)C(C)(C)O)[C@@]1(C)CCC/C2=C\C=C1\C[C@@H](O)CCC1=C.S1[Fe]S[Fe+]1.S1[Fe]S[Fe+]1.O=O.[H+].[H+]>>[H][C@@]12CC[C@]([H])([C@H](C)CCC(=O)C(C)(C)O)[C@@]1(C)CCC/C2=C\C=C1\C[C@@H](O)CCC1=C.S1[Fe+]S[Fe+]1.S1[Fe+]S[Fe+]1.[H]O[H].[H]O[H]
Status: approved, chemically balanced.

Enzymes curated in Swiss-Prot (3 proteins, 3 organisms):
- Homo sapiens (Human): CYP24A1, 1,25-dihydroxyvitamin D(3) 24-hydroxylase, mitochondrial (Q07973; physiological direction left-to-right; experimental; PMID:11012668, PMID:24893882, PMID:8679605)
- Rattus norvegicus (Rat): Cyp24a1, 1,25-dihydroxyvitamin D(3) 24-hydroxylase, mitochondrial (Q09128; physiological direction left-to-right; experimental; PMID:10231362)
- Mus musculus (Mouse): Cyp24a1, 1,25-dihydroxyvitamin D(3) 24-hydroxylase, mitochondrial (Q64441; physiological direction left-to-right; by similarity)

Literature: PMID:11012668, PMID:24893882, PMID:8679605
